MSH5-PDE5A complex
Homo sapiens, CORUM

PDE5A is essential in overcoming NO-induced platelet inhibition and the lack of this enzyme culminates in smaller thrombi and prolonged bleeding in vivo. However, the regulation of cGMP in platelets is complex, with a negative feedback loop resulting in rapidly reversed cGMP levels, and shear stress-dependent modulation (PMID: 36535656). PDE5A was found to interact with MSH5 (PMID: 33961781). Human MSH5 is expressed to some extent in all tissues, but particularly high levels of expression occur in testis, thymus, and other tissues of the immune system (PMID: 9787078). MSH5 form a heterodimer MSH4 that is required for prophase of meiosis I (PMID: 34755185).

Functions: 3',5'-cyclic-GMP phosphodiesterase activity; regulation of meiosis I
Drugs: In PDE5 holoenzyme, allosteric cGMP binding increases the catalytic site binding affinity for the inhibitors sildenafil, tadalafil, and vardenafil (PMID: 15677448). Dipyridamole is a potential pharmacological agent to prevent vascular stenosis because of its antiproliferative properties. Dipyridamole caused an enrichment of cells in G(0)/G(1) and a corresponding reduction of cells in S phase. It primarily targets PDE5, the major cGMP hydrolyzing enzyme in vascular smooth muscle (PMID: 17169124). Pentoxifylline (PTX) is nonspecific PDE inhibitor, e.g. known to stimulate sperm motility in vitro and has been used to treat sperm prior to insemination (PMID: 29256125).
Cell line: HEK293 cells
Purification: far western blotting; mass spectrometry studies of complexes; flag tag
Reference: PMID 33961781

Subunits (2):
- MSH5 (mutS homolog 5): MutS protein homolog 5
- PDE5A (phosphodiesterase 5A): cGMP-specific 3',5'-cyclic phosphodiesterase
